Organism: Homo sapiens

Regulation collected from pathway and interaction resources:
E2F4 (Transcription factor E2F4) regulates transcription of [this gene product] [HTRIdb; PMID 17531812]

Intercellular roles and location: cell surface, extracellular, plasma membrane, plasma membrane transmembrane, receptor, transmembrane

Target: OR2C3
Identifier: Q8N628
Protein name: Olfactory receptor 2C3